An enzyme

Reaction
* a malonyl-[holo malonate decarboxylase acyl-carrier protein] = an acetyl-[holo malonate decarboxylase acyl-carrier protein] + CO2

Reactions in KEGG
* Malonyl-[acyl-carrier protein] <=> Acetyl-[acyl-carrier protein] + CO2 (R09482)

Substrates
* malonyl-[holo malonate decarboxylase acyl-carrier protein]

Products
* acetyl-[holo malonate decarboxylase acyl-carrier protein]; CO2

This enzyme is malonyl-[malonate decarboxylase] decarboxylase.
EC 4.1.1.87
Class: Lyases > Carbon-carbon lyases > Carboxy-lyases
Systematic name: malonyl-[holo malonate decarboxylase acyl-carrier protein] carboxy-lyase
Also called: malonyl-S-ACP decarboxylase; malonyl-S-acyl-carrier protein decarboxylase; MdcD/MdcE; MdcD,E; malonyl-[acyl-carrier-protein] carboxy-lyase

Comment
* This enzyme comprises the beta and gamma subunits of EC 4.1.1.88, biotin-independent malonate decarboxylase but is not present in EC 7.2.4.4, biotin-dependent malonate decarboxylase. It follows on from EC 2.3.1.187, acetyl-S-ACP:malonate ACP transferase, and results in the regeneration of the acetylated form of the acyl-carrier-protein subunit of malonate decarboxylase [5]. The carboxy group is lost with retention of configuration [3].

Orthologs
* malonate decarboxylase beta subunit (mdcD, K13932)
* malonate decarboxylase gamma subunit (mdcE, K13933)

History
* EC 4.1.1.87 created 2008, modified 2023

References
* Schmid M et al. Malonate decarboxylase of Klebsiella pneumoniae catalyses the turnover of acetyl and malonyl thioester residues on a coenzyme-A-like prosthetic group. Eur J Biochem 237:221-8 (1996) PMID:8620876
* Koo JH and Kim YS. Functional evaluation of the genes involved in malonate decarboxylation by Acinetobacter calcoaceticus. Eur J Biochem 266:683-90 (1999) PMID:10561613
* Handa S et al. Stereochemical course of biotin-independent malonate decarboxylase catalysis. Arch Biochem Biophys 370:93-6 (1999) PMID:10496981
* Chohnan S et al. Functions of malonate decarboxylase subunits from Pseudomonas putida. Biosci Biotechnol Biochem 67:214-7 (2003) PMID:12619701
* Dimroth P and Hilbi H. Enzymic and genetic basis for bacterial growth on malonate. Mol Microbiol 25:3-10 (1997) PMID:11902724
